Ligand: telitacicept
Type: peptide, approved drug

Targets:
- APRIL (fusion protein, binding; human; PMID 34519594)
- BAFF (fusion protein, binding; human; PMID 34519594)